PPP2R5A (protein phosphatase 2 regulatory subunit B'alpha)
Homo sapiens, PhosphoSitePlus regulatory sites

Protein type: Motility/polarity/chemotaxis; Protein phosphatase, regulatory subunit
UniProt: Q15172

Modified sites with a known effect (2):
- S28 phosphorylation: VDGFTRKsVRKAQRQ | function: activity, induced; intracellular localization | process: apoptosis, altered | note: increases mitochondrial PP2A activity | PMID 18957415
- S41 phosphorylation: RQKRSQGsSQFRSQG | function: enzymatic activity, inhibited | note: increases Ca++ release | PMID 24225947
